Organism: Pseudomonas aeruginosa PAO1
Location: Cytoplasmic Membrane
General function: cAMP biosynthetic process, pathogenesis, intracellular signal transduction, cyclic nucleotide biosynthetic process
Specific function: adenylate cyclase activity, phosphorus-oxygen lyase activity

## Gene Ontology
Function: adenylate cyclase activity; phosphorus-oxygen lyase activity
Process: cAMP biosynthetic process; pathogenesis; intracellular signal transduction; cyclic nucleotide biosynthetic process

Protein: CyaB adenylate cyclase (cyaB, PA3217)